# Glabridin
KEGG compound C10421

[Properties]
Formula: C20H20O4
Exact mass: 324.1362
Mol weight: 324.37

[Classification]
Lipids > PK  Polyketides > PK12 Flavonoids > PK1208 Isoflavans
Phytochemical compounds > Flavonoids > Isoflavonoids > Isoflavanes

[Cross-references]
CAS: 59870-68-7
PubChem: 12607
LIPIDMAPS: LMPK12080012
KNApSAcK: C00002529
PDB-CCD: GBJ[PDBj]
NIKKAJI: J649.087E
